Organism: Homo sapiens

Complexes listed under this subunit:
1. [this subunit] x4 [PDB; PDB:4c0m, PDB:4bsx, PDB:9dk8, PDB:8rlm]

Subunit: TICAM1